# Anatomical Therapeutic Chemical (ATC) Classification (part 14 of 15)
KEGG BRITE hierarchy br08303

## S SENSORY ORGANS
        D01948 Dexamethasone valerate (JAN)
        D02174 Dexamethasone acetate (JAN/USP)
        D02591 Dexamethasone acefurate (USAN/INN)
        D02592 Dexamethasone beloxil (USAN)
        D07073 Dexamethasone cipecilate (JAN/INN)
        D07796 Dexamethasone 21-acetate
        D07797 Dexamethasone isonicotinate
        D07798 Dexamethasone sodium hemisulfate
        D07799 Dexamethasone 21-tebutate
        D07800 Dexamethasone 21-valerate
        D07801 Dexamethasone phenylpropionate
        D07802 Dexamethasone phosphate
      S01BA02 Hydrocortisone [DG:DG00012]
        D00088 Hydrocortisone (JP19/USP/INN)
        D00165 Hydrocortisone acetate (JP19/USP)
        D00976 Hydrocortisone cypionate
        D00977 Hydrocortisone sodium phosphate (JP19/USP)
        D00978 Hydrocortisone sodium succinate (JP19/USP)
        D01442 Hydrocortisone succinate (JP19)
        D01619 Hydrocortisone butyrate (JP19/USP)
        D01886 Hydrocortisone probutate (USAN)
        D02288 Hydrocortisone valerate (USP)
        D04467 Hydrocortisone hemisuccinate (USP)
        D06876 Hydrocortisone aceponate (INN)
        D09796 Hydrocortisone caproate (JAN)
      S01BA03 Cortisone [DG:DG00509]
        D07749 Cortisone (INN)
        D00973 Cortisone acetate (JP19/USP)
      S01BA04 Prednisolone [DG:DG00093]
        D00472 Prednisolone (JP19/USP/INN)
        D00980 Prednisolone acetate (JP19/USP/INN)
        D00981 Prednisolone sodium phosphate (JP19/USP)
        D00982 Prednisolone tebutate (JAN/USP)
        D01239 Prednisolone sodium succinate (JP19/USP)
        D01998 Prednisolone farnesylate (JAN)
        D02156 Prednisolone hemisuccinate (USP)
        D03301 Prednisolone valerate acetate (JAN)
        D08412 Prednisolone pivalate
        D08413 Prednisolone sodium metazoate (USAN)
        D08414 Prednisolone 21-(sodium tetrahydrophthalate)
        D08415 Prednisolone steaglate (BAN)
      S01BA05 Triamcinolone [DG:DG00010]
        D00385 Triamcinolone (JP19/USP/INN)
        D00983 Triamcinolone acetonide (JP19/USP)
        D00984 Triamcinolone diacetate (JAN/USP)
        D00985 Triamcinolone hexacetonide (USP/INN)
        D06216 Triamcinolone acetonide sodium phosphate (USAN)
      S01BA06 Betamethasone [DG:DG00095]
        D00244 Betamethasone (JP19/USP/INN)
        D00972 Betamethasone sodium phosphate (JP19/USP)
        D01357 Betamethasone valerate (JP19/USP)
        D01402 Betamethasone acetate (JAN/USP)
        D01637 Betamethasone dipropionate (JP19/USP)
        D02032 Betamethasone butyrate propionate (JAN)
        D02286 Betamethasone benzoate (USP)
      S01BA07 Fluorometholone [DG:DG00294]
        D01367 Fluorometholone (JP19/USP/INN)
        D04221 Fluorometholone acetate (USP)
      S01BA08 Medrysone
        D02289 Medrysone (USAN)
      S01BA09 Clobetasone [DG:DG00411]
        D07717 Clobetasone (INN)
        D01273 Clobetasone butyrate (JAN/USAN)
      S01BA10 Alclometasone [DG:DG00415]
        D07116 Alclometasone (INN)
        D01820 Alclometasone dipropionate (JAN/USP)
      S01BA11 Desonide
        D03696 Desonide (USP/INN)
      S01BA12 Formocortal
        D04244 Formocortal (USAN/INN)
      S01BA13 Rimexolone
        D05729 Rimexolone (USP/INN)
      S01BA14 Loteprednol [DG:DG01127]
        D08147 Loteprednol (INN)
        D01689 Loteprednol etabonate (JAN/USAN)
      S01BA15 Fluocinolone acetonide
        D01825 Fluocinolone acetonide (JP19/USP/INN)
      S01BA16 Difluprednate
        D01266 Difluprednate (JAN/USAN/INN)
      S01BA17 Clobetasol [DG:DG00422]
        D07715 Clobetasol (INN)
        D01272 Clobetasol propionate (JP19/USP)
    S01BB Corticosteroids and mydriatics in combination
      S01BB01 Hydrocortisone and mydriatics
      S01BB02 Prednisolone and mydriatics
      S01BB03 Fluorometholone and mydriatics
      S01BB04 Betamethasone and mydriatics
    S01BC Antiinflammatory agents, non-steroids
      S01BC01 Indometacin [DG:DG00241]
        D00141 Indomethacin (USP)
        D01565 Indometacin farnesil (JAN)
        D02110 Indomethacin sodium (USP)
      S01BC02 Oxyphenbutazone [DG:DG00746]
        D08324 Oxyphenbutazone (INN)
        D05319 Oxyphenbutazone hydrate
      S01BC03 Diclofenac [DG:DG00441]
        D07816 Diclofenac (USAN/INN)
        D00903 Diclofenac potassium (USP)
        D00904 Diclofenac sodium (JP19/USP)
        D07817 Diclofenac diethylamine
        D07818 Diclofenac epolamine
        D07819 Diclofenac calcium
      S01BC04 Flurbiprofen [DG:DG00755]
        D00330 Flurbiprofen (JP19/USP/INN)
        D01475 Flurbiprofen axetil (JAN)
        D02290 Flurbiprofen sodium (USP)
        D10254 Esflurbiprofen (JAN/USAN)
      S01BC05 Ketorolac [DG:DG00751]
        D08104 Ketorolac (INN)
        D00813 Ketorolac tromethamine (USP)
      S01BC06 Piroxicam [DG:DG00752]
        D00127 Piroxicam (JP19/USP/INN)
        D05511 Piroxicam betadex (USAN)
        D05512 Piroxicam cinnamate (USAN)
        D05513 Piroxicam olamine (USAN)
      S01BC07 Bendazac [DG:DG00765]
        D01594 Bendazac (JAN/USAN/INN)
        D07503 Bendazac lysine (BAN)
      S01BC08 Salicylic acid
        D00097 Salicylic acid (JP19/USP)
      S01BC09 Pranoprofen
        D01578 Pranoprofen (JP19/INN)
      S01BC10 Nepafenac
        D05143 Nepafenac (JAN/USAN/INN)
      S01BC11 Bromfenac [DG:DG01128]
        D07541 Bromfenac (INN)
        D03163 Bromfenac sodium (USAN)
  S01C ANTIINFLAMMATORY AGENTS AND ANTIINFECTIVES IN COMBINATION
    S01CA Corticosteroids and antiinfectives in combination
      S01CA01 Dexamethasone and antiinfectives
      S01CA02 Prednisolone and antiinfectives
        D10302 Prednisolone acetate and gentamicin
      S01CA03 Hydrocortisone and antiinfectives
      S01CA04 Fluocortolone and antiinfectives
      S01CA05 Betamethasone and antiinfectives
        D04246 Fradiomycin sulfate and betamethasone sodium phosphate
      S01CA06 Fludrocortisone and antiinfectives
      S01CA07 Fluorometholone and antiinfectives
      S01CA08 Methylprednisolone and antiinfectives
        D04250 Fradiomycin sulfate and methylprednisolone
      S01CA09 Chloroprednisone and antiinfectives
      S01CA10 Fluocinolone acetonide and antiinfectives
      S01CA11 Clobetasone and antiinfectives
      S01CA12 Loteprednol and antiinfectives
        D12133 Loteprednol etabonate and tobramycin
    S01CB Corticosteroids/antiinfectives/mydriatics in combination
      S01CB01 Dexamethasone [DG:DG00011]
        D00292 Dexamethasone (JP19/USP/INN)
        D00975 Dexamethasone sodium phosphate (JAN/USP)
        D01510 Dexamethasone metasulfobenzoate sodium (JAN)
        D01615 Dexamethasone palmitate (JAN)
        D01632 Dexamethasone dipropionate (USAN)
        D01948 Dexamethasone valerate (JAN)
        D02174 Dexamethasone acetate (JAN/USP)
        D02591 Dexamethasone acefurate (USAN/INN)
        D02592 Dexamethasone beloxil (USAN)
        D07073 Dexamethasone cipecilate (JAN/INN)
        D07796 Dexamethasone 21-acetate
        D07797 Dexamethasone isonicotinate
        D07798 Dexamethasone sodium hemisulfate
        D07799 Dexamethasone 21-tebutate
        D07800 Dexamethasone 21-valerate
        D07801 Dexamethasone phenylpropionate
        D07802 Dexamethasone phosphate
      S01CB02 Prednisolone [DG:DG00093]
        D00472 Prednisolone (JP19/USP/INN)
        D00980 Prednisolone acetate (JP19/USP/INN)
        D00981 Prednisolone sodium phosphate (JP19/USP)
        D00982 Prednisolone tebutate (JAN/USP)
        D01239 Prednisolone sodium succinate (JP19/USP)
        D01998 Prednisolone farnesylate (JAN)
        D02156 Prednisolone hemisuccinate (USP)
        D03301 Prednisolone valerate acetate (JAN)
        D08412 Prednisolone pivalate
        D08413 Prednisolone sodium metazoate (USAN)
        D08414 Prednisolone 21-(sodium tetrahydrophthalate)
        D08415 Prednisolone steaglate (BAN)
      S01CB03 Hydrocortisone [DG:DG00012]
        D00088 Hydrocortisone (JP19/USP/INN)
        D00165 Hydrocortisone acetate (JP19/USP)
        D00976 Hydrocortisone cypionate
        D00977 Hydrocortisone sodium phosphate (JP19/USP)
        D00978 Hydrocortisone sodium succinate (JP19/USP)
        D01442 Hydrocortisone succinate (JP19)
        D01619 Hydrocortisone butyrate (JP19/USP)
        D01886 Hydrocortisone probutate (USAN)
        D02288 Hydrocortisone valerate (USP)
        D04467 Hydrocortisone hemisuccinate (USP)
        D06876 Hydrocortisone aceponate (INN)
        D09796 Hydrocortisone caproate (JAN)
      S01CB04 Betamethasone [DG:DG00095]
        D00244 Betamethasone (JP19/USP/INN)
        D00972 Betamethasone sodium phosphate (JP19/USP)
        D01357 Betamethasone valerate (JP19/USP)
        D01402 Betamethasone acetate (JAN/USP)
        D01637 Betamethasone dipropionate (JP19/USP)
        D02032 Betamethasone butyrate propionate (JAN)
        D02286 Betamethasone benzoate (USP)
      S01CB05 Fluorometholone [DG:DG00294]
        D01367 Fluorometholone (JP19/USP/INN)
        D04221 Fluorometholone acetate (USP)
    S01CC Antiinflammatory agents, non-steroids and antiinfectives in combination
      S01CC01 Diclofenac and antiinfectives
      S01CC02 Indometacin and antiinfectives
  S01E ANTIGLAUCOMA PREPARATIONS AND MIOTICS
    S01EA Sympathomimetics in glaucoma therapy
      S01EA01 Epinephrine [DG:DG00013]
        D00095 Epinephrine (USP/INN)
        D00996 Epinephrine hydrochloride (JAN)
        D02149 Epinephrine bitartrate (USP)
      S01EA02 Dipivefrine [DG:DG01129]
        D02349 Dipivefrin (USAN)
        D01017 Dipivefrin hydrochloride (USP)
      S01EA03 Apraclonidine [DG:DG01130]
        D07461 Apraclonidine (INN)
        D01008 Apraclonidine hydrochloride (JAN/USP)
      S01EA04 Clonidine [DG:DG00249]
        D00281 Clonidine (JAN/USP/INN)
        D00604 Clonidine hydrochloride (JP19/USP)
      S01EA05 Brimonidine [DG:DG00442]
        D07540 Brimonidine (INN)
        D02076 Brimonidine tartrate (JAN/USAN)
      S01EA51 Epinephrine, combinations
      S01EA55 Brimonidine and ripasudil
        D12437 Ripasudil hydrochloride and brimonidine tartrate
    S01EB Parasympathomimetics
      S01EB01 Pilocarpine [DG:DG00992]
        D00525 Pilocarpine (JAN/USP)
        D02200 Pilocarpine hydrochloride (JP19/USP)
        D05478 Pilocarpine nitrate (USP)
        D08376 Pilocarpine borate
      S01EB02 Carbachol
        D00524 Carbachol (JAN/USP/INN)
      S01EB03 Ecothiopate [DG:DG01131]
        C06975 Echothiophate
        D02193 Echothiophate iodide (USP)
      S01EB04 Demecarium
        D00667 Demecarium bromide (USP/INN)
      S01EB05 Physostigmine [DG:DG01132]
        D00196 Physostigmine (USP)
        D02418 Physostigmine salicylate (JAN/USP)
        D03826 Physostigmine sulfate (USP)
      S01EB06 Neostigmine [DG:DG00987]
        D08261 Neostigmine (BAN)
        D00995 Neostigmine bromide (JAN/USP/INN)
        D00998 Neostigmine methylsulfate (JP19/USP)
      S01EB07 Fluostigmine
        D00043 Isoflurophate
      S01EB08 Aceclidine [DG:DG03358]
        D02750 Aceclidine (USAN/INN)
        D13152 Aceclidine hydrochloride
      S01EB09 Acetylcholine [DG:DG01133]
        C01996 Acetylcholine
        D00999 Acetylcholine chloride (JP19/USP/INN)
      S01EB10 Paraoxon
        D10529 Paraoxon
      S01EB51 Pilocarpine, combinations
      S01EB58 Aceclidine, combinations
    S01EC Carbonic anhydrase inhibitors
      S01EC01 Acetazolamide [DG:DG01134]
        D00218 Acetazolamide (JP19/USP/INN)
        D01196 Acetazolamide sodium (JAN)
      S01EC02 Diclofenamide
        D00518 Dichlorphenamide (USP)
      S01EC03 Dorzolamide [DG:DG01135]
        D07871 Dorzolamide (INN)
        D00653 Dorzolamide hydrochloride (JP19/USP)
      S01EC04 Brinzolamide
        D00652 Brinzolamide (JAN/USP/INN)
      S01EC05 Methazolamide
        D00655 Methazolamide (JAN/USP/INN)
      S01EC54 Brinzolamide, combinations
        D10512 Brinzolamide and timolol maleate
        D10854 Brinzolamide and brimonidine tartrate
    S01ED Beta blocking agents
      S01ED01 Timolol [DG:DG00306]
        D08600 Timolol (INN)
        D00378 Timolol (USAN)
        D00603 Timolol maleate (JP19/USP)
      S01ED02 Betaxolol [DG:DG00315]
        D07526 Betaxolol (INN)
        D00598 Betaxolol hydrochloride (JP19/USP)
      S01ED03 Levobunolol [DG:DG01136]
        D08115 Levobunolol (INN)
        D01025 Levobunolol hydrochloride (JAN/USP)
      S01ED04 Metipranolol [DG:DG01137]
        D02374 Metipranolol (USAN/INN)
        D02081 Metipranolol hydrochloride
      S01ED05 Carteolol [DG:DG00308]
        D07624 Carteolol (INN)
        D00599 Carteolol hydrochloride (JP19/USP)
      S01ED06 Befunolol [DG:DG01138]
        D07496 Befunolol (INN)
        D01512 Befunolol hydrochloride (JAN)
      S01ED51 Timolol, combinations
        D07505 Latanoprost and timolol maleate
        D08493 Dorzolamide hydrochloride and timolol maleate (JP19)
        D09815 Travoprost and timolol maleate
        D10298 Brimonidine tartrate and timolol maleate
        D10512 Brinzolamide and timolol maleate
        D10569 Tafluprost and timolol maleate
        D10840 Bimatoprost and timolol
      S01ED52 Betaxolol, combinations
      S01ED54 Metipranolol, combinations
      S01ED55 Carteolol, combinations
        D10804 Carteolol and latanoprost
    S01EE Prostaglandin analogues
      S01EE01 Latanoprost
        D00356 Latanoprost (JAN/USP/INN)
      S01EE02 Unoprostone [DG:DG01139]
        D08661 Unoprostone (INN)
        D01452 Isopropyl unoprostone (JAN)
      S01EE03 Bimatoprost [DG:DG03267]
        D02724 Bimatoprost (JAN/USAN/INN)
        D12599 Bimatoprost grenod (USAN)
      S01EE04 Travoprost
        D01964 Travoprost (JAN/USP/INN)
      S01EE05 Tafluprost
        D06274 Tafluprost (JAN/USAN/INN)
      S01EE06 Latanoprostene bunod
        D10441 Latanoprostene bunod (USAN/INN)
      S01EE51 Latanoprost and netarsudil
        D11558 Netarsudil and latanoprost
      S01EE52 Latanoprost and dorzolamide
    S01EX Other antiglaucoma preparations
      S01EX01 Guanethidine [DG:DG00258]
        D08030 Guanethidine (INN)
        D02237 Guanethidine sulfate (USAN)
        D04382 Guanethidine monosulfate (USP)
      S01EX02 Dapiprazole [DG:DG01140]
        D07775 Dapiprazole (INN)
        D03648 Dapiprazole hydrochloride (USAN)
      S01EX05 Netarsudil [DG:DG02692]
        D11030 Netarsudil (USAN/INN)
        D11031 Netarsudil mesylate (USAN)
      S01EX06 Omidenepag [DG:DG02831]
        D10965 Omidenepag (USAN/INN)
        D10966 Omidenepag isopropyl (JAN)
      S01EX07 Ripasudil [DG:D03329]
        D13014 Ripasudil (USAN/INN)
        D10463 Ripasudil hydrochloride hydrate (JAN/USAN)
  S01F MYDRIATICS AND CYCLOPLEGICS
    S01FA Anticholinergics
      S01FA01 Atropine [DG:DG00052]
        D00113 Atropine (USP)
        D02069 Atropine sulfate (JP19/USP)
      S01FA02 Scopolamine [DG:DG00065]
        D00138 Scopolamine (INN)
        D02071 Scopolamine hydrobromide (USP)
      S01FA03 Methylscopolamine
        D01976 N-Methylscopolamine methylsulfate (JAN)
      S01FA04 Cyclopentolate [DG:DG01141]
        D07759 Cyclopentolate (INN)
        D01002 Cyclopentolate hydrochloride (JP19/USP)
      S01FA05 Homatropine [DG:DG01142]
        C07814 Homatropine
        D01004 Homatropine hydrobromide (JP19/USP)
        D02070 Homatropine methylbromide (USP)
      S01FA06 Tropicamide
        D00397 Tropicamide (JP19/USP/INN)
      S01FA54 Cyclopentolate, combinations
      S01FA56 Tropicamide, combinations
        D04081 Tropicamide and phenylephrine hydrochloride
    S01FB Sympathomimetics excl. antiglaucoma preparations
      S01FB01 Phenylephrine [DG:DG00215]
        D08365 Phenylephrine (INN)
        D00511 Phenylephrine hydrochloride (JP19/USP)
        D08366 Phenylephrine tartrate
        D08966 Phenylephrine bitartrate (USP)
      S01FB02 Ephedrine [DG:DG00227]
        D00124 Ephedrine (USP)
        D01386 Ephedrine hydrochloride (JP19/USP)
        D04018 Ephedrine sulfate (USP)
      S01FB03 Ibopamine [DG:DG00223]
        D04488 Ibopamine (USAN/INN)
        D08057 Ibopamine hydrochloride
      S01FB51 Phenylephrine and ketorolac
        D10837 Phenylephrine and ketorolac
  S01G DECONGESTANTS AND ANTIALLERGICS
    S01GA Sympathomimetics used as decongestants
      S01GA01 Naphazoline [DG:DG01032]
        D08253 Naphazoline (INN)
        D00743 Naphazoline hydrochloride (JP19/USP)
        D01021 Naphazoline nitrate (JP19)
      S01GA02 Tetryzoline [DG:DG01030]
        D08578 Tetryzoline (INN)
        D00756 Tetrahydrozoline nitrate (JAN)
        D01023 Tetrahydrozoline hydrochloride (JAN/USP)
      S01GA03 Xylometazoline [DG:DG01031]
        D08684 Xylometazoline (INN)
        D00757 Xylometazoline hydrochloride (USP)
      S01GA04 Oxymetazoline [DG:DG01029]
        D08322 Oxymetazoline (INN)
        D01022 Oxymetazoline hydrochloride (JAN/USP)
      S01GA05 Phenylephrine [DG:DG00215]
        D08365 Phenylephrine (INN)
        D00511 Phenylephrine hydrochloride (JP19/USP)
        D08366 Phenylephrine tartrate
        D08966 Phenylephrine bitartrate (USP)
      S01GA06 Oxedrine [DG:DG00217]
        D07148 Oxedrine (BAN)
        D08308 Oxedrine tartrate
        D08309 Oxedrine hydrochloride
      S01GA07 Brimonidine [DG:DG00442]
        D07540 Brimonidine (INN)
        D02076 Brimonidine tartrate (JAN/USAN)
      S01GA51 Naphazoline, combinations
        D02133 Naphazoline hydrochloride and pheniramine maleate
        D04084 Chondroitin sulfate sodium and naphazoline hydrochloride
      S01GA52 Tetryzoline, combinations
      S01GA53 Xylometazoline, combinations
      S01GA55 Phenylephrine, combinations
        D04081 Tropicamide and phenylephrine hydrochloride
        D12138 Promethazine hydrochloride, phenylephrine hydrochloride and codeine phosphate
      S01GA56 Oxedrine, combinations
    S01GX Other antiallergics
      S01GX01 Cromoglicic acid [DG:DG00098]
        D07753 Cromoglicic acid (INN)
        D00526 Cromolyn sodium (USP)
        D02589 Cromoglicate lisetil (INN)
        D09790 Cromoglicate lisetil hydrochloride (JAN)
      S01GX02 Levocabastine [DG:DG01035]
        D08117 Levocabastine (INN)
        D01717 Levocabastine hydrochloride (JAN/USP)
      S01GX03 Spaglumic acid
        D07374 Spaglumic acid (INN)
      S01GX04 Nedocromil [DG:DG01038]
        D05129 Nedocromil (USAN/INN)
        D00527 Nedocromil sodium (USAN)
        D05130 Nedocromil calcium (USAN)
      S01GX05 Lodoxamide [DG:DG01143]
        D08139 Lodoxamide (INN)
        D04760 Lodoxamide ethyl (USAN)
        D04762 Lodoxamide tromethamine (USAN)
      S01GX06 Emedastine [DG:DG01144]
        D07890 Emedastine (INN)
        D02249 Emedastine difumarate (JP19/USP)
      S01GX07 Azelastine [DG:DG01036]
        D07483 Azelastine (INN)
        D00659 Azelastine hydrochloride (JP19/USP)
      S01GX08 Ketotifen [DG:DG01115]
        D08105 Ketotifen (INN)
        D01332 Ketotifen fumarate (JP19/USAN)
      S01GX09 Olopatadine [DG:DG01039]
        D08293 Olopatadine (INN)
        D01192 Olopatadine hydrochloride (JP19/USP)
      S01GX10 Epinastine [DG:DG01116]
        D07900 Epinastine (INN)
        D01713 Epinastine hydrochloride (JAN)
      S01GX11 Alcaftadine
        D06552 Alcaftadine (JAN/USAN/INN)
      S01GX12 Cetirizine [DG:DG01107]
        D07662 Cetirizine (INN)
        D00664 Cetirizine hydrochloride (JP19/USP)
      S01GX13 Bilastine
        D09570 Bilastine (JAN/INN)
      S01GX51 Cromoglicic acid, combinations
  S01H LOCAL ANESTHETICS
    S01HA Local anesthetics
      S01HA01 Cocaine [DG:DG00808]
        D00110 Cocaine (USP)
        D02182 Cocaine hydrochloride (JP19/USP)
      S01HA02 Oxybuprocaine [DG:DG00392]
        D08319 Oxybuprocaine (INN)
        D01768 Benoxinate hydrochloride (USP)
      S01HA03 Tetracaine [DG:DG00296]
        D00551 Tetracaine (USP/INN)
        D00741 Tetracaine hydrochloride (JP19/USP)
      S01HA04 Proxymetacaine [DG:DG01145]
        D08448 Proxymetacaine (INN)
        D02098 Proparacaine hydrochloride (USP)
      S01HA05 Procaine [DG:DG00298]
        D08422 Procaine (INN)
        D00740 Procaine hydrochloride (JP19/USP)
      S01HA06 Cinchocaine [DG:DG00297]
        D00733 Dibucaine (USP)
        D02220 Dibucaine hydrochloride (JP19/USP)
      S01HA07 Lidocaine [DG:DG00196]
        D00358 Lidocaine (JP19/USP/INN)
        D02086 Lidocaine hydrochloride (JAN/USP)
        D08127 Lidocaine hydrochloride monohydrate
      S01HA08 Chloroprocaine [DG:DG00800]
        D07678 Chloroprocaine (INN)
        D00732 Chloroprocaine hydrochloride (USP)
      S01HA30 Combinations
  S01J DIAGNOSTIC AGENTS
    S01JA Colouring agents
      S01JA01 Fluorescein [DG:DG01146]
        D01261 Fluorescein (JAN/USP)
        D02024 Fluorescein sodium (JP19/USP)
      S01JA02 Rose bengal sodium [DG:DG01147]
        D05762 Rose bengal sodium I 125 (USAN)
        D05763 Rose bengal sodium I 131 (USP)
      S01JA51 Fluorescein, combinations
        D11645 Fluorescein sodium and benoxinate hydrochloride
    S01JX Other ophthalmological diagnostic agents
  S01K SURGICAL AIDS
    S01KA Viscoelastic substances
      S01KA01 Hyaluronic acid [DG:DG00380]
        D08043 Hyaluronic acid (BAN)
        D03354 Hyaluronate sodium (USAN)
      S01KA02 Hypromellose [DG:DG01148]
        D04481 Hypromellose (JP19/USP/INN)
        D01536 Hypromellose phthtalate (JP19/NF)
        D08930 Hypromellose acetate succinate (JP19/NF)
      S01KA51 Hyaluronic acid, combinations
        D07632 Chondroitin sulfate sodium and sodium hyaluronate
    S01KX Other surgical aids
      S01KX01 Chymotrypsin
        D03484 Chymotrypsin (JAN/USP/INN)
      S01KX02 Trypan blue
        D12658 Trypan blue
  S01L OCULAR VASCULAR DISORDER AGENTS
    S01LA Antineovascularisation agents
      S01LA01 Verteporfin
        D01162 Verteporfin (JAN/USP/INN)
      S01LA02 Anecortave
        D01733 Anecortave acetate (JAN/USAN)
      S01LA03 Pegaptanib
        D05386 Pegaptanib sodium (JAN/USAN)
      S01LA04 Ranibizumab
        D05697 Ranibizumab (USAN/INN)
      S01LA05 Aflibercept
        D09574 Aflibercept (USAN/INN)
      S01LA06 Brolucizumab
        D11083 Brolucizumab (USAN/INN)
      S01LA07 Abicipar pegol
        D11517 Abicipar pegol (USAN/INN)
      S01LA08 Bevacizumab
        D06409 Bevacizumab (USAN)
      S01LA09 Faricimab
        D11516 Faricimab (USAN/INN)
  S01X OTHER OPHTHALMOLOGICALS
    S01XA Other ophthalmologicals
      S01XA01 Guaiazulen [DG:DG01149]
        D01037 1,4-Dimethyl-7-isopropylazulene (JAN)
        D02075 Sodium gualenate (INN)
        D02706 Sodium gualenate hydrate (JAN)
      S01XA02 Retinol [DG:DG00123]
        D06543 Vitamin A (USP)
        D00164 Retinol palmitate (JP19)
        D01621 Retinol acetate (JP19)
        D08477 Retinol propionate
      S01XA03 Sodium chloride, hypertonic
      S01XA04 Potassium iodide
        D01016 Potassium iodide (JP19/USP)
      S01XA05 Sodium edetate
        D03945 Disodium edetate
        D01802 Edetate disodium (USP)
        D03946 Edetate sodium (USAN)
        D03947 Edetate trisodium (USAN)
      S01XA06 Ethylmorphine [DG:DG01074]
        D07929 Ethylmorphine (BAN)
        D02205 Ethylmorphine hydrochloride hydrate (JP19)
      S01XA07 Alum [DG:DG01150]
        D01724 Alum, potassium (USP)
        D02842 Alum, ammonium (USP)
      S01XA08 Acetylcysteine [DG:DG01069]
        D00221 Acetylcysteine (JP19/USP/INN)
        D07554 Acetylcysteine sodium salt
      S01XA09 Iodoheparinate
      S01XA10 Inosine [DG:DG00407]
        D00054 Inosine (JAN/INN)
        D01995 Inosine pranobex (JAN)
      S01XA11 Nandrolone [DG:DG00142]
        D08250 Nandrolone (INN)
        D00955 Nandrolone decanoate (JAN/USP)
        D00956 Nandrolone phenpropionate (USP)
        D01476 Nandrolone cyclohexylpropionate (JAN)
        D01737 Nandrolone furylpropionate (JAN)
        D05116 Nandrolone cyclotate (USAN)
        D08251 Nandrolone laurate
      S01XA12 Dexpanthenol
        D00193 Dexpanthenol (USP/INN)
      S01XA13 Alteplase
        D02837 Alteplase (USP/INN)
      S01XA14 Heparin [DG:DG00150]
        D07510 Adomiparin (USAN)
        D02112 Heparin sodium (JP19/USP/INN)
        D04427 Heparin calcium (JP19)
      S01XA15 Ascorbic acid
        D00018 Ascorbic acid (JP19/USP/INN)
      S01XA18 Ciclosporin
        D00184 Cyclosporine (USP)
      S01XA19 Limbal stem cells, autologous
      S01XA20 Artificial tears and other indifferent preparations
        D04113 Boric acid and Inorganic salt
      S01XA21 Mercaptamine
        D03634 Cysteamine (USAN)
        D03635 Cysteamine hydrochloride (JAN/USAN)
      S01XA22 Ocriplasmin
        D09646 Ocriplasmin (USAN/INN)
      S01XA23 Sirolimus
        D00753 Sirolimus (JAN/USAN/INN)
      S01XA24 Cenegermin
        D11028 Cenegermin (INN)
      S01XA25 Lifitegrast [DG:DG01389]
        D10374 Lifitegrast (USAN/INN)
        D10392 Lifitegrast sodium (USAN)
      S01XA26 Riboflavin [DG:DG00130]
        D00050 Riboflavin (JP19/USP/INN)
        D01622 Riboflavin sodium phosphate (JP19)
        D01913 Riboflavin butyrate (JP19)
        D05725 Riboflavin 5'-phosphate sodium (USP)
      S01XA27 Voretigene neparvovec
        D11008 Voretigene neparvovec (USAN/INN)
      S01XA28 Varenicline [DG:DG00995]
        D08669 Varenicline (INN)
        D06282 Varenicline tartrate (JAN/USAN)
      S01XA29 Sepofarsen
        D12488 Sepofarsen (USAN/INN)
      S01XA31 Pegcetacoplan
        D11613 Pegcetacoplan (JAN/USAN/INN)
      S01XA32 Avacincaptad pegol
        D11748 Avacincaptad pegol sodium (JAN/USAN)
      S01XA33 Diquafosol
        D03864 Diquafosol tetrasodium (USAN)
S02 OTOLOGICALS
  S02A ANTIINFECTIVES
    S02AA Antiinfectives
      S02AA01 Chloramphenicol [DG:DG00399]
        D00104 Chloramphenicol (JP19/USP/INN)
        D01072 Chloramphenicol palmitate (JP19/USP)
        D02185 Chloramphenicol sodium succinate (JP19/USP)
        D07674 Chloramphenicol stearate
        D07675 Chloramphenicol succinate
        D03461 Chloramphenicol pantothenate complex (USAN/INN)
      S02AA02 Nitrofural
        D00862 Nitrofurazone (USP)
      S02AA03 Boric acid
        D01089 Boric acid (JP19/NF)
      S02AA04 Aluminium acetotartrate
      S02AA05 Clioquinol
        D03538 Clioquinol (USP/INN)
      S02AA06 Hydrogen peroxide
        D00008 Hydrogen peroxide (USP)
      S02AA07 Neomycin [DG:DG00003]
        D08260 Neomycin (INN)
        D01618 Neomycin sulfate (USP)
        D05141 Neomycin palmitate (USAN)
        D05142 Neomycin undecylenate (USAN)
      S02AA08 Tetracycline [DG:DG00005]
        D00201 Tetracycline (JAN/USP/INN)
        D02122 Tetracycline hydrochloride (JP19/USP)
        D06098 Tetracycline metaphosphate (JAN)
      S02AA09 Chlorhexidine [DG:DG00001]
        D07668 Chlorhexidine (INN)
        D00858 Chlorhexidine gluconate (JP19/USP)
        D01345 Chlorhexidine hydrochloride (JP19/USP)
        D03463 Chlorhexidine phosphanilate (USAN)
        D07669 Chlorhexidine acetate (USP)
      S02AA10 Acetic acid
        D00010 Acetic acid, glacial (USP)
      S02AA11 Polymyxin B [DG:DG00083]
        D08401 Polymyxin B (INN)
        D01066 Polymyxin B sulfate (USP/INN)
      S02AA12 Rifamycin [DG:DG00640]
        D02549 Rifamycin (USAN/INN)
        D08480 Rifamycin sodium (USAN)
      S02AA13 Miconazole [DG:DG00004]
        D00416 Miconazole (JP19/USP/INN)
        D00882 Miconazole nitrate (JP19/USP)
      S02AA14 Gentamicin [DG:DG00401]
        D08013 Gentamicin (BAN)
        D01063 Gentamicin sulfate (JP19/USP)
      S02AA15 Ciprofloxacin [DG:DG00617]
        D00186 Ciprofloxacin (JP19/USP/INN)
        D02216 Ciprofloxacin hydrochloride (USP)
        D07702 Ciprofloxacin lactate
        D10822 Ciprofloxacin hydrate (JAN)
      S02AA16 Ofloxacin [DG:DG00616]
        D00453 Ofloxacin (JP19/USP/INN)
        D08291 Ofloxacin hydrochloride
      S02AA17 Fosfomycin [DG:DG00633]
        D04253 Fosfomycin (USAN/INN)
        D00925 Fosfomycin tromethamine (USP)
        D02187 Fosfomycin calcium hydrate (JP19)
        D02188 Fosfomycin sodium (JP19)
        D07995 Fosfomycin calcium
      S02AA18 Cefmenoxime [DG:DG00574]
        D07641 Cefmenoxime (INN)
        D01739 Cefmenoxime hydrochloride (JP19/USP)
      S02AA30 Antiinfectives, combinations
  S02B CORTICOSTEROIDS
    S02BA Corticosteroids
      S02BA01 Hydrocortisone [DG:DG00012]
        D00088 Hydrocortisone (JP19/USP/INN)
        D00165 Hydrocortisone acetate (JP19/USP)
        D00976 Hydrocortisone cypionate
        D00977 Hydrocortisone sodium phosphate (JP19/USP)
        D00978 Hydrocortisone sodium succinate (JP19/USP)
        D01442 Hydrocortisone succinate (JP19)
        D01619 Hydrocortisone butyrate (JP19/USP)
        D01886 Hydrocortisone probutate (USAN)
        D02288 Hydrocortisone valerate (USP)
        D04467 Hydrocortisone hemisuccinate (USP)
        D06876 Hydrocortisone aceponate (INN)
        D09796 Hydrocortisone caproate (JAN)
      S02BA03 Prednisolone [DG:DG00093]
        D00472 Prednisolone (JP19/USP/INN)
        D00980 Prednisolone acetate (JP19/USP/INN)
        D00981 Prednisolone sodium phosphate (JP19/USP)
        D00982 Prednisolone tebutate (JAN/USP)
        D01239 Prednisolone sodium succinate (JP19/USP)
        D01998 Prednisolone farnesylate (JAN)
        D02156 Prednisolone hemisuccinate (USP)
        D03301 Prednisolone valerate acetate (JAN)
        D08412 Prednisolone pivalate
        D08413 Prednisolone sodium metazoate (USAN)
        D08414 Prednisolone 21-(sodium tetrahydrophthalate)
        D08415 Prednisolone steaglate (BAN)
      S02BA06 Dexamethasone [DG:DG00011]
        D00292 Dexamethasone (JP19/USP/INN)
        D00975 Dexamethasone sodium phosphate (JAN/USP)
        D01510 Dexamethasone metasulfobenzoate sodium (JAN)
        D01615 Dexamethasone palmitate (JAN)
        D01632 Dexamethasone dipropionate (USAN)
        D01948 Dexamethasone valerate (JAN)
        D02174 Dexamethasone acetate (JAN/USP)
        D02591 Dexamethasone acefurate (USAN/INN)
        D02592 Dexamethasone beloxil (USAN)
        D07073 Dexamethasone cipecilate (JAN/INN)
        D07796 Dexamethasone 21-acetate
        D07797 Dexamethasone isonicotinate
        D07798 Dexamethasone sodium hemisulfate
        D07799 Dexamethasone 21-tebutate
        D07800 Dexamethasone 21-valerate
        D07801 Dexamethasone phenylpropionate
        D07802 Dexamethasone phosphate
      S02BA07 Betamethasone [DG:DG00095]
        D00244 Betamethasone (JP19/USP/INN)
        D00972 Betamethasone sodium phosphate (JP19/USP)
        D01357 Betamethasone valerate (JP19/USP)
        D01402 Betamethasone acetate (JAN/USP)
        D01637 Betamethasone dipropionate (JP19/USP)
        D02032 Betamethasone butyrate propionate (JAN)
        D02286 Betamethasone benzoate (USP)
      S02BA08 Fluocinolone acetonide
        D01825 Fluocinolone acetonide (JP19/USP/INN)
  S02C CORTICOSTEROIDS AND ANTIINFECTIVES IN COMBINATION
    S02CA Corticosteroids and antiinfectives in combination
      S02CA01 Prednisolone and antiinfectives
      S02CA02 Flumetasone and antiinfectives
      S02CA03 Hydrocortisone and antiinfectives
        D02139 Hydrocortisone acetate, neomycin sulfate, colistin sulfate and thonzonium bromide
      S02CA04 Triamcinolone and antiinfectives
      S02CA05 Fluocinolone acetonide and antiinfectives
        D11089 Ciprofloxacin hydrochloride and fluocinolone acetonide
      S02CA06 Dexamethasone and antiinfectives
        D10296 Ciprofloxacin hydrochloride and dexamethasone
      S02CA07 Fludrocortisone and antiinfectives
  S02D OTHER OTOLOGICALS
    S02DA Analgesics and anesthetics
      S02DA01 Lidocaine [DG:DG00196]
        D00358 Lidocaine (JP19/USP/INN)
        D02086 Lidocaine hydrochloride (JAN/USP)
        D08127 Lidocaine hydrochloride monohydrate
      S02DA02 Cocaine [DG:DG00808]
        D00110 Cocaine (USP)
        D02182 Cocaine hydrochloride (JP19/USP)
      S02DA03 Phenazone
        D01776 Antipyrine (JP19/USP)
      S02DA04 Cinchocaine [DG:DG00297]
        D00733 Dibucaine (USP)
        D02220 Dibucaine hydrochloride (JP19/USP)
      S02DA30 Combinations
    S02DC Indifferent preparations
S03 OPHTHALMOLOGICAL AND OTOLOGICAL PREPARATIONS
  S03A ANTIINFECTIVES
    S03AA Antiinfectives
      S03AA01 Neomycin [DG:DG00003]
        D08260 Neomycin (INN)
        D01618 Neomycin sulfate (USP)
        D05141 Neomycin palmitate (USAN)
        D05142 Neomycin undecylenate (USAN)
      S03AA02 Tetracycline [DG:DG00005]
        D00201 Tetracycline (JAN/USP/INN)
        D02122 Tetracycline hydrochloride (JP19/USP)
        D06098 Tetracycline metaphosphate (JAN)
      S03AA03 Polymyxin B [DG:DG00083]
        D08401 Polymyxin B (INN)
        D01066 Polymyxin B sulfate (USP/INN)
      S03AA04 Chlorhexidine [DG:DG00001]
        D07668 Chlorhexidine (INN)
        D00858 Chlorhexidine gluconate (JP19/USP)
        D01345 Chlorhexidine hydrochloride (JP19/USP)
        D03463 Chlorhexidine phosphanilate (USAN)
        D07669 Chlorhexidine acetate (USP)
      S03AA05 Hexamidine
        D07206 Hexamidine (INN/BAN)
      S03AA06 Gentamicin [DG:DG00401]
        D08013 Gentamicin (BAN)
        D01063 Gentamicin sulfate (JP19/USP)
      S03AA07 Ciprofloxacin [DG:DG00617]
        D00186 Ciprofloxacin (JP19/USP/INN)
        D02216 Ciprofloxacin hydrochloride (USP)
        D07702 Ciprofloxacin lactate
        D10822 Ciprofloxacin hydrate (JAN)
      S03AA08 Chloramphenicol [DG:DG00399]
        D00104 Chloramphenicol (JP19/USP/INN)
        D01072 Chloramphenicol palmitate (JP19/USP)
        D02185 Chloramphenicol sodium succinate (JP19/USP)
        D07674 Chloramphenicol stearate
        D07675 Chloramphenicol succinate
        D03461 Chloramphenicol pantothenate complex (USAN/INN)
      S03AA30 Antiinfectives, combinations
  S03B CORTICOSTEROIDS
    S03BA Corticosteroids
      S03BA01 Dexamethasone [DG:DG00011]
        D00292 Dexamethasone (JP19/USP/INN)
        D00975 Dexamethasone sodium phosphate (JAN/USP)
        D01510 Dexamethasone metasulfobenzoate sodium (JAN)
        D01615 Dexamethasone palmitate (JAN)
        D01632 Dexamethasone dipropionate (USAN)
        D01948 Dexamethasone valerate (JAN)
        D02174 Dexamethasone acetate (JAN/USP)
        D02591 Dexamethasone acefurate (USAN/INN)
        D02592 Dexamethasone beloxil (USAN)
        D07073 Dexamethasone cipecilate (JAN/INN)
        D07796 Dexamethasone 21-acetate
        D07797 Dexamethasone isonicotinate
        D07798 Dexamethasone sodium hemisulfate
        D07799 Dexamethasone 21-tebutate
        D07800 Dexamethasone 21-valerate
        D07801 Dexamethasone phenylpropionate
        D07802 Dexamethasone phosphate
      S03BA02 Prednisolone [DG:DG00093]
        D00472 Prednisolone (JP19/USP/INN)
        D00980 Prednisolone acetate (JP19/USP/INN)
        D00981 Prednisolone sodium phosphate (JP19/USP)
        D00982 Prednisolone tebutate (JAN/USP)
        D01239 Prednisolone sodium succinate (JP19/USP)
        D01998 Prednisolone farnesylate (JAN)
        D02156 Prednisolone hemisuccinate (USP)
        D03301 Prednisolone valerate acetate (JAN)
        D08412 Prednisolone pivalate
        D08413 Prednisolone sodium metazoate (USAN)
        D08414 Prednisolone 21-(sodium tetrahydrophthalate)
        D08415 Prednisolone steaglate (BAN)
      S03BA03 Betamethasone [DG:DG00095]
        D00244 Betamethasone (JP19/USP/INN)
        D00972 Betamethasone sodium phosphate (JP19/USP)
        D01357 Betamethasone valerate (JP19/USP)
        D01402 Betamethasone acetate (JAN/USP)
        D01637 Betamethasone dipropionate (JP19/USP)
        D02032 Betamethasone butyrate propionate (JAN)
        D02286 Betamethasone benzoate (USP)
  S03C CORTICOSTEROIDS AND ANTIINFECTIVES IN COMBINATION
    S03CA Corticosteroids and antiinfectives in combination
      S03CA01 Dexamethasone and antiinfectives
      S03CA02 Prednisolone and antiinfectives
      S03CA04 Hydrocortisone and antiinfectives
      S03CA05 Fludrocortisone and antiinfectives
      S03CA06 Betamethasone and antiinfectives
        D04246 Fradiomycin sulfate and betamethasone sodium phosphate
      S03CA07 Methylprednisolone and antiinfectives
        D04250 Fradiomycin sulfate and methylprednisolone
  S03D OTHER OPHTHALMOLOGICAL AND OTOLOGICAL PREPARATIONS

## V VARIOUS
V01 ALLERGENS
  V01A ALLERGENS
    V01AA Allergen extracts
      V01AA01 Feather
      V01AA02 Grass pollen
      V01AA03 House dust mites
        D10603 Mite allergen extract
      V01AA04 Mould fungus and yeast fungus
      V01AA05 Tree pollen
        D10536 Japanese cedar pollen extract
      V01AA07 Insects
      V01AA08 Food
      V01AA09 Textiles
      V01AA10 Flowers
      V01AA11 Animals
      V01AA20 Various
        D08770 Allergen extract (therapeutic)
        D08771 Allergen extract (diagnostic)
V03 ALL OTHER THERAPEUTIC PRODUCTS
  V03A ALL OTHER THERAPEUTIC PRODUCTS
    V03AB Antidotes
      V03AB01 Ipecacuanha
        D03868 Ipecac (JP19/USP)
      V03AB02 Nalorphine [DG:DG01151]
        D08247 Nalorphine (INN)
        D08248 Nalorphine hydrochloride (USP)
      V03AB03 Edetates [DG:DG01152]
        D00052 Edetic acid (NF/INN)
        D00571 Edetate calcium disodium anhydrous (USP)
        D01802 Edetate disodium (USP)
        D03943 Edetate calcium disodium (USP)
        D03944 Edetate dipotassium (USAN)
        D03945 Disodium edetate
        D03946 Edetate sodium (USAN)
        D03947 Edetate trisodium (USAN)
        D07934 Edetate calcium disodium
        D07935 Dicobalt edetate (INN)
      V03AB04 Pralidoxime [DG:DG01153]
        C07400 Pralidoxime
        D00469 Pralidoxime chloride (USP)
        D01572 Pralidoxime iodide (JAN/USAN)
        D05590 Pralidoxime mesylate (USAN)
      V03AB05 Prednisolone and promethazine
      V03AB06 Thiosulfate
        D01091 Sodium thiosulfate (USP)
      V03AB08 Sodium nitrite
        D05865 Sodium nitrite (USP)
      V03AB09 Dimercaprol
        D00167 Dimercaprol (JP19/USP/INN)
      V03AB13 Obidoxime
        D05215 Obidoxime chloride (USAN)
      V03AB14 Protamine [DG:DG01154]
        C01609 Protamine
        D02224 Protamine sulfate (JP19/USP/INN)
        D08445 Protamine hydrochloride (BAN)
      V03AB15 Naloxone [DG:DG01155]
        D08249 Naloxone (INN)
        D01340 Naloxone hydrochloride (JP19/USP)
        D11620 Naloxone hydrochloride dihydrate
      V03AB16 Ethanol [DG:DG00430]
        D00068 Alcohol (USP)
        D02798 Alcohol diluted (NF)
        D04855 Ethanol for disinfection (JP19)
        D06542 Ethanol (JP19)
      V03AB17 Methylthioninium chloride [DG:DG01156]
        C00220 Methylene blue
        D02312 Methylene blue (USP)
        D10537 Methylthioninium chloride hydrate (JAN)
      V03AB18 Potassium permanganate
        D02053 Potassium permanganate (JP19/USP)
      V03AB19 Physostigmine [DG:DG01132]
        D00196 Physostigmine (USP)
        D02418 Physostigmine salicylate (JAN/USP)
        D03826 Physostigmine sulfate (USP)
      V03AB20 Copper sulfate
      V03AB21 Potassium iodide
        D01016 Potassium iodide (JP19/USP)
      V03AB22 Amyl nitrite
        D00517 Amyl nitrite (JP19/USP)
      V03AB23 Acetylcysteine [DG:DG01069]
        D00221 Acetylcysteine (JP19/USP/INN)
        D07554 Acetylcysteine sodium salt
      V03AB24 Digitalis antitoxin
      V03AB25 Flumazenil
        D00697 Flumazenil (JAN/USP/INN)
      V03AB26 Methionine [DG:DG01157]
        D00019 Methionine (USP)
        D04983 Racemethionine (USAN)
      V03AB27 4-dimethylaminophenol
        D07852 4-Dimethylaminophenol hydrochloride
      V03AB29 Cholinesterase
      V03AB31 Prussian blue
        D05647 Prussian blue insoluble (USAN)
      V03AB32 Glutathione [DG:DG01158]
        D00014 Glutathione (JP19)
        D08025 Glutathione sodium salt
      V03AB33 Hydroxocobalamin [DG:DG00175]
        D01027 Hydroxocobalamin (JAN/USP/INN)
        D02707 Hydroxocobalamin acetate (JP19)
        D04929 Hydroxocobalamin hydrochloride (JAN)
      V03AB34 Fomepizole
        D00707 Fomepizole (JAN/USAN/INN)
      V03AB35 Sugammadex
        D05940 Sugammadex sodium (JAN/USAN)
      V03AB36 Phentolamine [DG:DG00280]
        D08362 Phentolamine (INN)
        D00509 Phentolamine mesylate (USP)
      V03AB37 Idarucizumab
        D10741 Idarucizumab (USAN/INN)
      V03AB38 Andexanet alfa
        D11029 Andexanet alfa (USAN/INN)
      V03AB54 Pralidoxime and atropine
